Category: BCLAF1/THRAP3
Organism: Homo sapiens
Source: UniProt family, family

Members (3):
- BCLAF1, BCLAF3, THRAP3